Carnitine metabolism in Escherichia coli (strain K12 / MC4100 / BW2952)

Class: Amine and polyamine metabolism

Member: Crotonobetainyl-CoA reductase, gene caiA (BWG_0037), UniProt C4ZPW5, EC 1.3.8.13
  4-(trimethylamino)butanoyl-CoA + oxidized [electron-transfer flavoprotein] + H(+) = crotonobetainyl-CoA + reduced [electron-transfer flavoprotein] [RHEA:51584]
  Cofactors: FAD
  Location: Cytoplasm
  Evidence for the pathway: by sequence model
Member: L-carnitine CoA-transferase, gene caiB (BWG_0036), UniProt C4ZPW4, EC 2.8.3.21
  crotonobetainyl-CoA + (R)-carnitine = crotonobetaine + (R)-carnitinyl-CoA [RHEA:28526]
  4-(trimethylamino)butanoyl-CoA + (R)-carnitine = (R)-carnitinyl-CoA + 4-(trimethylamino)butanoate [RHEA:28418]
  Location: Cytoplasm
  Function: Catalyzes the reversible transfer of the CoA moiety from gamma-butyrobetainyl-CoA to L-carnitine to generate L-carnitinyl-CoA and gamma-butyrobetaine. Is also able to catalyze the reversible transfer of the CoA moiety from gamma-butyrobetainyl-CoA or L-carnitinyl-CoA to crotonobetaine to generate crotonobetainyl-CoA.
  Evidence for the pathway: by sequence model
Member: Crotonobetaine/carnitine--CoA ligase, gene caiC (BWG_0035), UniProt C4ZPW3, EC 6.2.1.48
  4-(trimethylamino)butanoate + ATP + CoA = 4-(trimethylamino)butanoyl-CoA + AMP + diphosphate [RHEA:55960]
  crotonobetaine + ATP + CoA = crotonobetainyl-CoA + AMP + diphosphate [RHEA:30079]
  (R)-carnitine + ATP + CoA = (R)-carnitinyl-CoA + AMP + diphosphate [RHEA:28514]
  Evidence for the pathway: by sequence model
Member: Carnitine operon protein CaiE, gene caiE (BWG_0033), UniProt C4ZPW1
  Function: Overproduction of CaiE stimulates the activity of CaiB and CaiD.
  Evidence for the pathway: by sequence model
Member: L-carnitine/gamma-butyrobetaine antiporter, gene caiT (BWG_0038), UniProt C4ZPW6
  4-(trimethylamino)butanoate(in) + (R)-carnitine(out) = 4-(trimethylamino)butanoate(out) + (R)-carnitine(in) [RHEA:29427]
  Location: Cell inner membrane; Multi-pass membrane protein
  Evidence for the pathway: by sequence model
Member: Protein FixA, gene fixA (BWG_0039), UniProt C4ZPW7
  Function: Required for anaerobic carnitine reduction. May bring reductant to CaiA.
  Evidence for the pathway: by sequence model
Member: Protein FixB, gene fixB (BWG_0040), UniProt C4ZPW8
  Function: Required for anaerobic carnitine reduction. May bring reductant to CaiA.
  Evidence for the pathway: by sequence model
